Organism: Shewanellaceae
Source: RegPrecise 3
Regulator type: Transcription factor
Regulation mode: repressor
Genomes: Shewanella sp MR-4 (11 genes); Shewanella sp MR-7 (11 genes); Shewanella sp ANA-3 (11 genes); Shewanella oneidensis MR-1 (10 genes); Shewanella piezotolerans WP3 (11 genes); Shewanella denitrificans OS217 (9 genes); Shewanella frigidimarina NCIMB 400 (10 genes); Shewanella putrefaciens CN-32 (11 genes); Shewanella loihica PV-4 (11 genes); Shewanella baltica OS155 (11 genes); Shewanella amazonensis SB2B (11 genes); Shewanella sp W3-18-1 (11 genes); Shewanella woodyi ATCC 51908 (10 genes); Shewanella pealeana ATCC 700345 (11 genes); Shewanella sediminis HAW-EB3 (11 genes); Shewanella halifaxensis HAW-EB4 (11 genes)
Most common sites: ATACTTGAACAAAATAGTCAGGTAA, AATTCTTACTAAAACACTCAGGTAT, ATGCCCGACTAATTTAGTCAGGATT, TTATCCGAGTGACAGACTAAGGTAT, AATTCTTACTAAAACACTCAGGTTT, ATACTTGACTGATTTACTCGGGTAT

Regulated gene orthologs, most conserved first:
- erpA (ErpA, essential respiratory protein A / probable iron binding protein from the HesB_IscA_SufA family): 16 of 16 genomes (Shewmr4_2889, Shewmr7_2971, Shewana3_3067, SO_1304, swp_3849, Sden_2815, Sfri_2976, Sputcn32_1123, Shew_1017, Sbal_1163, Sama_0843, Sputw3181_3041, Swoo_1203, Spea_0985, Ssed_1095, Shal_1036)
- nfuA (NfuA Fe-S protein maturation): 16 of 16 genomes (Shewmr4_3804, Shewmr7_3880, Shewana3_4003, SO_4619, swp_4841, Sden_3528, Sfri_0244, Sputcn32_3794, Shew_0106, Sbal_0142, Sama_3502, Sputw3181_0119, Swoo_0159, Spea_4010, Ssed_0179, Shal_0247)
- iscR (Iron-sulfur cluster regulator IscR): 16 of 16 genomes (Shewmr4_1738, Shewmr7_1818, Shewana3_2281, SO_2263, swp_1693, Sden_1457, Sfri_2425, Sputcn32_2150, Shew_2318, Sbal_2398, Sama_1292, Sputw3181_1861, Swoo_1775, Spea_1487, Ssed_2872, Shal_1571)
- iscS (Cysteine desulfurase (EC 2.8.1.7), IscS subfamily): 16 of 16 genomes (Shewmr4_1739, Shewmr7_1819, Shewana3_2280, SO_2264, swp_1694, Sden_1458, Sfri_2424, Sputcn32_2149, Shew_2317, Sbal_2397, Sama_1293, Sputw3181_1862, Swoo_1776, Spea_1488, Ssed_2871, Shal_1572)
- iscU (Iron-sulfur cluster assembly scaffold protein IscU): 16 of 16 genomes (Shewmr4_1740, Shewmr7_1820, Shewana3_2279, SO_2265, swp_1695, Sden_1459, Sfri_2423, Sputcn32_2148, Shew_2316, Sbal_2396, Sama_1294, Sputw3181_1863, Swoo_1777, Spea_1489, Ssed_2870, Shal_1573)
- iscA (Iron binding protein IscA for iron-sulfur cluster assembly): 16 of 16 genomes (Shewmr4_1741, Shewmr7_1821, Shewana3_2278, SO_2266, swp_1697, Sden_1460, Sfri_2422, Sputcn32_2147, Shew_2315, Sbal_2395, Sama_1295, Sputw3181_1864, Swoo_1778, Spea_1490, Ssed_2869, Shal_1574)
- hscB (Chaperone protein HscB): 16 of 16 genomes (Shewmr4_1742, Shewmr7_1822, Shewana3_2277, SO_2267, swp_1698, Sden_1461, Sfri_2421, Sputcn32_2146, Shew_2314, Sbal_2394, Sama_1296, Sputw3181_1865, Swoo_1779, Spea_1491, Ssed_2868, Shal_1575)
- hscA (Chaperone protein HscA): 16 of 16 genomes (Shewmr4_1743, Shewmr7_1823, Shewana3_2276, SO_2268, swp_1699, Sden_1462, Sfri_2420, Sputcn32_2145, Shew_2313, Sbal_2393, Sama_1297, Sputw3181_1866, Swoo_1780, Spea_1492, Ssed_2867, Shal_1576)
- fdx (ferredoxin, 2Fe-2S type, ISC system): 15 of 16 genomes (Shewmr4_1744, Shewmr7_1824, Shewana3_2275, swp_1700, Sden_1463, Sfri_2419, Sputcn32_2144, Shew_2312, Sbal_2392, Sama_1298, Sputw3181_1867, Swoo_1781, Spea_1493, Ssed_2866, Shal_1577)
- dnrN (Nitric oxide-dependent regulator DnrN or NorA): 14 of 16 genomes (Shewmr4_0398, Shewmr7_3627, Shewana3_0397, SO_4302, swp_0412, Sputcn32_3576, Shew_0328, Sbal_3989, Sama_3236, Sputw3181_3715, Swoo_0492, Spea_0383, Ssed_4124, Shal_3908)
- ygbA (hypothetical protein involved in nitrosative stress): 14 of 16 genomes (Shewmr4_3649, Shewmr7_0295, Shewana3_3845, SO_0324, swp_2171, Sfri_0404, Sputcn32_3663, Shew_0259, Sbal_4067, Sama_3326, Sputw3181_3804, Spea_0303, Ssed_4199, Shal_3986)

Regulog: IscR - Shewanellaceae
Biological process: Iron-sulfur cluster biogenesis
Effector: Iron-sulfur cluster redox state
Regulator family: Rrf2
